Participants:
- N,N-dimethyl-4-nitrosoaniline: CHEBI:59990; formula C8H10N2O, charge 0; SMILES CN(C)c1ccc(N=O)cc1
- methanol: CHEBI:17790; formula CH4O, charge 0; SMILES CO
- 4-(hydroxylamino)-N,N-dimethylaniline: CHEBI:59991; formula C8H12N2O, charge 0; SMILES CN(C)c1ccc(NO)cc1
- formaldehyde: CHEBI:16842; formula CH2O, charge 0; SMILES C=O
Reaction SMILES (left to right): CN(C)C1=CC=C(N=O)C=C1.CO>>CN(C)C1=CC=C(NO)C=C1.[H]C([H])=O
Status: approved, chemically balanced.

Literature: PMID:1995642, PMID:8385013

These participants make up RHEA:27542: N,N-dimethyl-4-nitrosoaniline + methanol = 4-(hydroxylamino)-N,N-dimethylaniline + formaldehyde
Gene Ontology function: GO:0047645 alkan-1-ol dehydrogenase (acceptor) activity
Cross-references: MetaCyc RXN-11451; KEGG R09553
Specific form of: N,N-dimethyl-4-nitrosoaniline + a primary alcohol = 4-(hydroxylamino)-N,N-dimethylaniline + an aldehyde (RHEA:48076)
